The control of cell migration by integrin-specific regulation of Rho GTPases
Integrins control motile strategy through a Rho–cofilin pathway. Erik H.J. Danen, et al. J Cell Biol. 2005 May 9;169(3):515-526. PMC2171933, Figure 7

Model for the control of cell migration by integrin-specific regulation of Rho GTPases. Adhesion by β1 integrins promotes strong Rho/Rho kinase signaling. This counteracts three important parameters of persistent cell migration: (1) Rac-mediated lamellipodia formation; (2) development of static cell–matrix adhesions; and (3) cofilin-mediated actin cytoskeletal reorganization. As a result, β1 integrins promote a random mode of migration. Inhibition of Rho/Rho kinase signaling relieves the suppression of all three aspects and causes a switch from β1- to β3-associated behavior. Conversely, increased Rho signaling in cells adhering by αvβ3 triggers a conversion to β1-associated behavior. Increased Rac signaling can also stimulate a partial conversion from β1- to β3-associated behavior with increased lamellipodia formation and stabilization of cell–matrix adhesions. However, this does not lead to increased cofilin activity and hence, does not stimulate persistence.

Text mining of the figure suggests these Mus musculus genes: pma, Hgf, Rho
